a 1-(9Z-octadecenoyl)-2-acyl-sn-glycero-3-phosphate + H2O = 1-(9Z-octadecenoyl)-sn-glycero-3-phosphate + a fatty acid + H(+)
Rhea reaction RHEA:62052

Left side:
- a 1-(9Z-octadecenoyl)-2-acyl-sn-glycero-3-phosphate [1-oleoyl-2-acyl-sn-glycero-3-phosphate(2−)]: CHEBI:145397; formula C22H38O8PR, charge -2; SMILES *C(=O)O[C@H](COC(=O)CCCCCCC/C=C\CCCCCCCC)COP(=O)([O-])[O-]
- H2O [water]: CHEBI:15377; formula H2O, charge 0; SMILES O
Right side:
- 1-(9Z-octadecenoyl)-sn-glycero-3-phosphate [1-oleoyl-sn-glycero-3-phosphate(2−)]: CHEBI:74544; formula C21H39O7P, charge -2; SMILES CCCCCCCC/C=C\CCCCCCCC(=O)OC[C@@H](O)COP(=O)([O-])[O-]
- a fatty acid [fatty acid anion]: CHEBI:28868; formula CO2R, charge -1; SMILES *C(=O)[O-]
- H(+) [hydron]: CHEBI:15378; formula H, charge 1; SMILES [H+]
Reaction SMILES (left to right): *C(=O)O[C@H](COC(=O)CCCCCCC/C=C\CCCCCCCC)COP(=O)([O-])[O-].[H]O[H]>>CCCCCCCC/C=C\CCCCCCCC(=O)OC[C@@H](O)COP(=O)([O-])[O-].*C(=O)[O-].[H+]
Status: approved, chemically balanced.
Specific form of: a 1,2-diacyl-sn-glycero-3-phosphate + H2O = a 1-acyl-sn-glycero-3-phosphate + a fatty acid + H(+) (RHEA:44420)

Enzymes curated in Swiss-Prot (1 proteins, 1 organisms):
- Saccharomyces cerevisiae (strain ATCC 204508 / S288c) (Baker's yeast): LPL1, Lipid droplet phospholipase 1 (Q08448; physiological direction left-to-right; experimental; PMID:25014274)

Literature: PMID:25014274
